Pathway: molybdopterin biosynthesis
Organism: Thermoanaerobacter pseudethanolicus (strain ATCC 33223 / 39E) (Clostridium thermohydrosulfuricum)

Class: Cofactor biosynthesis

Member: Cyclic pyranopterin monophosphate synthase, gene moaC (Teth39_0862), UniProt B0K8Q5, EC 4.6.1.17
  (8S)-3',8-cyclo-7,8-dihydroguanosine 5'-triphosphate = cyclic pyranopterin phosphate + diphosphate [RHEA:49580]
  Evidence for the pathway: by sequence model
